DBN1: innate immunity interactions
Curated in InnateDB. Organism: Homo sapiens.

EZH2 interacts with DBN1 (physical association). anti bait coimmunoprecipitation, epithelial cell, prostate gland, PMID 24457600; affinity chromatography technology, PMID 24457600
SOX11 interacts with DBN1 (physical association; DBN1 dna). chromatin immunoprecipitation assay, mantle cell lymphoma cell, PMID 24681958
SUZ12 interacts with DBN1 (physical association). anti bait coimmunoprecipitation, epithelial cell, prostate gland, PMID 24457600; affinity chromatography technology, PMID 24457600